Reaction: NH4+ <-> NH4+ (SABIO-RK)

Arabidopsis thaliana: enzyme, AMT1-1 (P54144). Source: Functional analysis of an Arabidopsis T-DNA knockout of the high-affinity NH4(+) transporter AtAMT1;1 (PMID 12427993).
  NH4+ => NH4+; tissue root; rate law Michaelis-Menten; pH 6.1; Km(NH4+) 1.13e-05 ± 3.2e-06 M, concentration(NH4+) 0 to 0.00025 M, Vmax 3.167e-09 ± 1.667e-10 mol s^-1 g^-1
  NH4+ => NH4+; tissue root
Arabidopsis thaliana: enzyme, AMT1-1 (P54144). Source: Characterization of Arabidopsis AtAMT2, a high-affinity ammonium transporter of the plasma membrane (PMID 12481062).
  NH4+ => NH4+; rate law Michaelis-Menten; recombinant; pH 5, 28 °C; Km(NH4+) 1.6e-05 ± 5e-07 M, concentration(NH4+) 1e-05 to 0.0003 M
  NH4+ => NH4+; rate law Michaelis-Menten; recombinant; pH 6.1, 28 °C; Km(NH4+) 2.2e-05 ± 1.1e-06 M, concentration(NH4+) 1e-05 to 0.0003 M
  NH4+ => NH4+; rate law Michaelis-Menten; recombinant; pH 7.5, 28 °C; concentration(NH4+) 1e-05 to 0.0003 M, Km(NH4+) 2.5e-05 ± 2.5e-06 M
Arabidopsis thaliana: enzyme, AMT1-1 (P54144). Source: Mechanisms of ammonium transport, accumulation, and retention in ooyctes and yeast cells expressing Arabidopsis AtAMT1;1 (PMID 16806203).
  NH4+ => NH4+; rate law Michaelis-Menten; recombinant; pH 7.4, 18 °C; concentration(NH4+) 0 to 0.01 M, Km(NH4+) 3.4e-05 ± 1.4e-05 M
Arabidopsis thaliana: enzyme, AMT1-1 (P54144). Source: Additive contribution of AMT1;1 and AMT1;3 to high-affinity ammonium uptake across the plasma membrane of nitrogen-deficient Arabidopsis roots (PMID 17026539).
  NH4+ => NH4+; tissue root
  NH4+ => NH4+; tissue root; rate law Michaelis-Menten; concentration(NH4+) 0 to 0.0005 M, Km(NH4+) 2.93e-05 ± 2.5e-06 M
Arabidopsis thaliana: enzyme, AMT2 (Q9M6N7). Source: Characterization of Arabidopsis AtAMT2, a high-affinity ammonium transporter of the plasma membrane (PMID 12481062).
  NH4+ => NH4+; rate law Michaelis-Menten; recombinant; pH 5, 28 °C; concentration(NH4+) 1e-05 to 0.0003 M, Km(NH4+) 2.3e-05 ± 5.5e-06 M
  NH4+ => NH4+; rate law Michaelis-Menten; recombinant; pH 6.1, 28 °C; concentration(NH4+) 1e-05 to 0.0003 M, Km(NH4+) 2.1e-05 ± 3e-06 M
  NH4+ => NH4+; rate law Michaelis-Menten; recombinant; pH 7.5, 28 °C; concentration(NH4+) 1e-05 to 0.0003 M, Km(NH4+) 2.2e-05 ± 1.3e-06 M
Arabidopsis thaliana: enzyme, AMT1-3 (Q9SQH9). Source: Additive contribution of AMT1;1 and AMT1;3 to high-affinity ammonium uptake across the plasma membrane of nitrogen-deficient Arabidopsis roots (PMID 17026539).
  NH4+ => NH4+; tissue root
  NH4+ => NH4+; tissue root; rate law Michaelis-Menten; concentration(NH4+) 0 to 0.0005 M, Km(NH4+) 6.13e-05 ± 9.4e-06 M
Arabidopsis thaliana:
  NH4+ => NH4+; rate law Michaelis-Menten; recombinant; pH 6, 18 °C; concentration(NH4+) 0 to 0.0003 M, Km(NH4+) 1.7e-05 ± 5.3e-06 M